Target: MUC4
Organism: Homo sapiens
Identifier: Q99102
Protein name: Mucin-4

Regulation collected from pathway and interaction resources:
ERBB2 (Receptor tyrosine-protein kinase erbB-2) acts on MUC4 [HPRD, PhosphoPoint; PMID 11598901, 11687512, 12434309]
Signalling regulators without a cited paper, each activates MUC4: IL9 [Wang]
STAT1 (Signal transducer and activator of transcription 1-alpha/beta) induces transcription of MUC4 [DoRothEA-A, ExTRI, GEREDB, IntAct, SIGNOR, TRRUST, DoRothEA confidence A; PMID 17525742, 19757157, 22537161, 22757586]
CREB1 (Cyclic AMP-responsive element-binding protein 1) induces transcription of MUC4 [ExTRI, GEREDB, NTNU.Curated, RegNetwork, SIGNOR, TRED, TRRUST, DoRothEA confidence A; PMID 11418607, 19757157]
ETV4 (ETS translocation variant 4) induces transcription of MUC4 [ExTRI, GEREDB, HOCOMOCO, NTNU.Curated, RegNetwork, TRED, TRRUST, DoRothEA confidence A; PMID 12855694, 15461591]
SP1 (Transcription factor Sp1) induces transcription of MUC4 [ExTRI, GEREDB, RegNetwork, TRED, TRRUST, DoRothEA confidence A; PMID 11418607, 15461591]
STAT3 (Signal transducer and activator of transcription 3) induces transcription of MUC4 [ExTRI, NTNU.Curated, RegNetwork, TRED, TRRUST, DoRothEA confidence A; PMID 15485908, 18573283]
TFAP2A (Transcription factor AP-2-alpha) represses transcription of MUC4 [ExTRI, TRRUST, DoRothEA confidence D; PMID 11418607, 17621592]
E2F1 (Transcription factor E2F1) induces transcription of MUC4 [ExTRI, NTNU.Curated, PAZAR, SIGNOR, TRRUST, DoRothEA confidence A; PMID 22537161]
ELK1 (ETS domain-containing protein Elk-1) induces transcription of MUC4 [ExTRI, NTNU.Curated, SIGNOR, TRRUST, DoRothEA confidence D; PMID 19757157]
ETS1 (Protein C-ets-1) induces transcription of MUC4 [ExTRI, NTNU.Curated, SIGNOR, TRRUST, DoRothEA confidence D; PMID 19757157]
ETV1 (ETS translocation variant 1) induces transcription of MUC4 [ExTRI, NTNU.Curated; PMID 12855694]
ETV5 (ETS translocation variant 5) induces transcription of MUC4 [ExTRI, NTNU.Curated; PMID 12855694]
FOXP3 (Forkhead box protein P3) regulates transcription of MUC4 [HTRIdb; PMID 20554955]
HNF1A (Hepatocyte nuclear factor 1-alpha) induces transcription of MUC4 [ExTRI, GEREDB, NTNU.Curated; PMID 17037983]
JUN (Transcription factor Jun) induces transcription of MUC4 [ExTRI, NTNU.Curated, RegNetwork, TRED, DoRothEA confidence D; PMID 15461591]
NR3C1 (Glucocorticoid receptor) induces transcription of MUC4 [TRRUST, DoRothEA confidence D; PMID 11418607]
RARA (Retinoic acid receptor alpha) induces transcription of MUC4 [GEREDB, HOCOMOCO, RegNetwork, TRED, DoRothEA confidence C; PMID 10938282]
SMAD4 (SMAD family member 4) induces transcription of MUC4 [ExTRI, NTNU.Curated; PMID 15184872]
SMAD7 (SMAD family member 7) represses transcription of MUC4 [ExTRI, NTNU.Curated; PMID 15184872]
SP3 (Transcription factor Sp3) induces transcription of MUC4 [GEREDB, TRRUST, DoRothEA confidence D; PMID 11418607]
TFAP4 (Transcription factor AP-4) induces transcription of MUC4 [TRRUST, DoRothEA confidence D; PMID 11418607]
YY1 (Transcriptional repressor protein YY1) represses transcription of MUC4 [ExTRI, NTNU.Curated, Pavlidis2021, TRRUST, DoRothEA confidence D; PMID 23813057]
Transcription factors without a cited paper, each regulates transcription of MUC4: FOXA1 [PAZAR, TFe, DoRothEA confidence A]; FOXA2 [TFe, DoRothEA confidence A]
hsa-miR-150 targets the mRNA of MUC4 [miRTarBase, miRecords, ncRDeathDB; PMID 21983127, 25522282]
hsa-miR-150-3p targets the mRNA of MUC4 [ncRDeathDB; PMID 25522282]
hsa-miR-204-5p targets the mRNA of MUC4 [miRTarBase; PMID 34783868]
hsa-miR-211 targets the mRNA of MUC4 [miRTarBase; PMID 27923652]

Intercellular roles and location: cell surface, ecm, extracellular, intracellular, plasma membrane, plasma membrane transmembrane, secreted, transmembrane, transmembrane predicted